Text mining of the figure suggests these Homo sapiens genes: OTUB1, ATF4, SLC3A2, CMTM5, BECN1, SLC7A11, USP7, ACSL4, LPCAT3, GPX4, ALOX15, SOCS1

Caption: Summary of key mediators involved in GBM ferroptosis and their signaling pathwaysThis schematic illustrates the complex regulatory network of ferroptosis in GBM. The xCT system (SLC7A11/SLC3A2) imports Cys in exchange for Glu. This enables cysteine synthesis, which fuels GSH production via enzymes GCL/GSS. GSH sustains redox balance and activates GPX4, which neutralizes lipid hydroperoxides (PUFA-PL-OOH) to prevent ferroptosis. The transsulfuration pathway (involving homocysteine and serine) also contributes to cysteine generation, independent of system xCT, and is upregulated under stress conditions (via ATF4). Iron metabolism proteins like NCOA4, Frataxin, and ALOX15 promote ROS generation via Fenton reactions and lipid peroxidation. Lipid metabolism enzymes ACSL4 and LPCAT3 convert PUFAs into phospholipid forms (PUFA-PL), which undergo peroxidation, leading to toxic lipid peroxide (PUFA-PL-OOH) buildup, a key hallmark of ferroptosis. Nrf2-Keap1 signaling protects against ferroptosis by promoting antioxidants like GPX4 and GSH. In contrast, SOCS1, TEAD/YAP/TAZ, and tumor suppressors (p53, BECN1) enhance ferroptosis. Deubiquitinases regulate this process: USP7 stabilizes p53, OTUB1 modulates SLC7A11, and BAP1 represses SLC7A11 via histone deubiquitination. CMTM5 and nuclear signals also influence ferroptosis sensitivity in GBM. Cys2, cystine; Cys, cysteine; Glu, glutamate
Paper: Ferroptosis as a therapeutic target in glioblastoma: Mechanisms and emerging strategies. Samine Mashayekhi, et al. Mol Ther Nucleic Acids. 2025 Sep 09;36(3). PMC12356316, F3
Pathway figure: Key mediators involved in GBM ferroptosis and their signaling pathwaysThis schematic illustrates the complex regulatory network of ferroptosis in GBM
